Relations of Homo sapiens TIMP4 in Comparative Toxicogenomics Database, through Pathway Commons
This database curates links between chemicals and genes. Its gene-to-gene pairs are inferred by rule, often only because both genes are linked to the same chemical, so the cited papers may not show a direct effect.

TIMP4 has its expression controlled by INS [PMID 28628672]; NOG [PMID 27188386].
TIMP4 is affected by 1-O-palmitoyl-2-O-(5-oxovaleryl)-sn-glycero-3-phosphocholine [PMID 16386258]; 17beta-estradiol [PMID 19619570]; 2,3,7,8-tetrachlorodibenzodioxine [PMID 19619570]; 3-Nitrobenzanthrone [PMID 34036453]; 3-isobutyl-1-methyl-7H-xanthine [PMID 28628672]; 5-aza-2'-deoxycytidine [PMID 23300844]; CGP 52608 [PMID 28238834]; Copper [PMID 20971185]; N(alpha)-methyl-L-tryptophan [PMID 31054353]; Nicotine [PMID 18986645]; Platelet Activating Factor [PMID 16386258]; Resveratrol [PMID 25888808]; S-(1,2-dichlorovinyl)-L-cysteine [PMID 35811015]; Selenium [PMID 17390030]; benzo[a]pyrene [PMID 21871943, 27901495]; bisphenol A [PMID 29275510, 30951980]; cisplatin [PMID 20705681, 23300844, 27392435]; coumarin [PMID 32578917]; dexamethasone [PMID 25047013, 28628672]; dorsomorphin [PMID 27188386]; entinostat [PMID 26272509, 27188386]; fonofos [PMID 22847954]; indometacin [PMID 28628672]; isoprenaline [PMID 24286936]; lead(0) [PMID 28903495].
TIMP4 is affected by lipopolysaccharide [PMID 35811015]; methylarsonous acid [PMID 23487506]; nickel atom [PMID 24768652, 25583101]; paclitaxel [PMID 20705681]; paracetamol [PMID 22230336]; parathion [PMID 22847954]; silver molecular entity [PMID 29703973]; sulforaphane [PMID 30529165, 31838189]; temozolomide [PMID 31758290]; terbufos [PMID 22847954]; triadimefon [PMID 26705709]; valproic acid [PMID 25979313, 29154799].
TIMP4 is in a complex with RORA.